Organism: Homo sapiens
Source: HumanCyc (gene list; steps from MetaCyc)

Steps:
1. 5 H+ [in] + NADH [in] + a ubiquinone <=> 4 H+ [out] + NAD+ [in] + a ubiquinol (EC 7.1.1.2; location: inner membrane (sensu Gram-negative Bacteria))
2. a ubiquinol + 2 oxidized c-type cytochrome [out] => 2 H+ [out] + a ubiquinone + 2 reduced c-type cytochrome [out] (EC 7.1.1.8)
   enzyme: cytochrome bc1 complex, encoded by UQCR11 + UQCR10 + UQCRQ + UQCRB + UQCRH + UQCRC2 + UQCRC1 + UQCRFS1 + CYC1 + MT-CYB; located in mitochondrial inner membrane, mitochondrion
3. dioxygen [in] + 8 H+ [in] + 4 reduced c-type cytochrome [out] => 4 H+ [out] + 2 H2O [in] + 4 oxidized c-type cytochrome [out] (EC 7.1.1.9)
   enzyme: cytochrome c oxidase, encoded by COXFA4 + COX8A + COX7C + COX7B + COX7A2 + COX6C + COX6B1 + COX6A1 + COX5B + COX5A + COX4I1 + MT-CO3 + MT-CO2 + MT-CO1
4. a ubiquinone + succinate [in] => a ubiquinol + fumarate [in] (EC 1.3.5.1; location: inner membrane (sensu Gram-negative Bacteria))
   enzyme: succinate-ubiquinone reductase, encoded by SDHB + SDHA + SDHD + SDHC

Genes (73): UQCR11, UQCR10, UQCRQ, UQCRB, UQCRH, UQCRC2, UQCRC1, UQCRFS1, CYC1, MT-CYB, COXFA4, COX8A, COX7C, COX7B, COX7A2, COX6C, COX6B1, COX6A1, COX5B, COX5A, COX4I1, MT-CO3, MT-CO2, MT-CO1, SDHB, SDHA, SDHD, SDHC, MT-ND1, MT-ND2, MT-ND3, MT-ND4, MT-ND4L, MT-ND5, MT-ND6, NDUFA1, NDUFA10, NDUFA11, NDUFA12, NDUFA13, NDUFA2, NDUFA3, COXFA4L2, NDUFA5, NDUFA6, NDUFA7, NDUFA8, NDUFA9, NDUFAB1, NDUFB1, NDUFB10, NDUFB11, NDUFB2, NDUFB3, NDUFB4, NDUFB5, NDUFB6, NDUFB7, NDUFB8, NDUFB9, NDUFC1, NDUFC2, NDUFS1, NDUFS2, NDUFS3, NDUFS4, NDUFS5, NDUFS6, NDUFS7, NDUFS8, NDUFV1, NDUFV2, NDUFV3

The pathway described above is: aerobic respiration I (cytochrome c)

Identifier: PWY-3781
Pathway class: Aerobic Respiration; Electron Transfer Chains
Expected taxonomic range: Bacteria; Eukaryota
